Organism: Homo sapiens

Regulation collected from pathway and interaction resources:
- [this gene product] ([this gene product]) activates (majority of sources) or inhibits [this gene product] [HINT, Kinexus, PhosphoSite, SIGNOR, iPTMnet, phosphoELM; PMID 18082144, 18243099, 23067341, 23569217, 17728254, 18083840, 18545697, 18680479, 18691976, 19120698, 21778823, 26202014, 31511308, 26119734]
- PLK1 (Serine/threonine-protein kinase PLK1) activates [this gene product] [PhosphoSite, SIGNOR; PMID 18083840, 18545697, 18923149, 25265012, 26119734, 7678926]
- CDK2 (Cyclin-dependent kinase 2) activates [this gene product] [PhosphoSite, REACH, SIGNOR, Sparser, iPTMnet, phosphoELM; PMID 17804818, 26586430, 19274768, 20861309, 34736484]
- CHEK2 (Serine/threonine-protein kinase Chk2) activates [this gene product] [PhosphoSite, REACH, RLIMS-P, SIGNOR, Sparser, iPTMnet; PMID 19151762, 24764296, 24798733, 25265012, 26531827]
- MAPK1 (Mitogen-activated protein kinase 1) acts on [this gene product] [ACSN, HPRD, PhosphoSite, iPTMnet, phosphoELM; PMID 18083840, 21196179, 21196257]
- MAPK3 (Mitogen-activated protein kinase 3) acts on [this gene product] [HPRD, PhosphoSite, iPTMnet, phosphoELM; PMID 18787396, 22187426, 29502948]
- BRAF (Serine/threonine-protein kinase B-raf) acts on [this gene product] [HPRD, PhosphoSite, REACH, Sparser, iPTMnet, phosphoELM; PMID 22430208, 30674582]
- CDK1 (Cyclin-dependent kinase 1) acts on [this gene product] [PhosphoSite, REACH, RLIMS-P, Sparser; PMID 27631493, 30909555]
- TACC2 (Transforming acidic coiled-coil-containing protein 2) activates [this gene product] [SPIKE, Wang; PMID 15304323]
- Signalling regulators without a cited paper, each activates [this gene product]: HSPA9 [Wang]
- Signalling regulators without a cited paper, each inhibits [this gene product]: PPP1CA+PPP1CB+PPP1CC [KEGG-MEDICUS]
- E2F4 (Transcription factor E2F4) represses transcription of [this gene product] [DoRothEA-A, GEREDB, HTRI, HTRIdb, PAZAR, RegNetwork, TRED, TRRUST, DoRothEA confidence A; PMID 11799066, 17981789]
- hsa-miR-376a* targets the mRNA of [this gene product] [miRTarBase, miRecords; PMID 17322061]
- hsa-miR-524-5p targets the mRNA of [this gene product] [miRTarBase; PMID 24194606]
- Phosphorylation at Ser7 by [this gene product] [PhosphoSite, RLIMS-P; PMID 25265012]
- Phosphorylation at Thr12 by [this gene product] [PhosphoSite, RLIMS-P, SIGNOR; PMID 25265012, 26119734]; PLK1 [PhosphoSite, SIGNOR; PMID 26119734]
- Phosphorylation at Ser15 by [this gene product] [PhosphoSite, RLIMS-P; PMID 18923149, 25265012]
- Phosphorylation at Thr33 by [this gene product] [HPRD, KEA, PhosphoSite, RLIMS-P, SIGNOR, phosphoELM; PMID 18691976, 24256217, 26119734]; PLK1 [PhosphoSite, SIGNOR; PMID 26119734]
- Phosphorylation at Ser37 by [this gene product] [HPRD, KEA, PhosphoSite, RLIMS-P, SIGNOR; PMID 18691976, 24256217, 26119734]; PLK1 [PhosphoSite, SIGNOR; PMID 26119734]
- Phosphorylation at Thr46 by PLK1 [PhosphoSite, SIGNOR; PMID 26119734]
- Phosphorylation at Ser80 by [this gene product] [HPRD, KEA, PhosphoSite; PMID 18691976]
- Phosphorylation at Ser108 by PLK1 [PhosphoSite, SIGNOR; PMID 26119734]
- Phosphorylation at Thr210 by PLK1 [PhosphoSite, SIGNOR; PMID 26119734]
- Phosphorylation at Ser214 by [this gene product] [SIGNOR; PMID 26119734]; PLK1 [PhosphoSite, SIGNOR; PMID 26119734]
- Phosphorylation at Ser281 by CDK1 [PhosphoSite, Sparser; PMID 30909555]; BRAF [HPRD, PhosphoSite, REACH, Sparser, phosphoELM; PMID 22430208]
- Phosphorylation at Thr288 by CHEK2 [PhosphoSite, REACH, RLIMS-P, SIGNOR, Sparser; PMID 19151762, 24764296, 24798733, 25265012, 26531827]; [this gene product] [PhosphoSite]
- Phosphorylation at Ser291 by PLK1 [PhosphoSite, SIGNOR; PMID 26119734]
- Phosphorylation at Ser321 by [this gene product] [PhosphoSite, SIGNOR; PMID 26119734]; PLK1 [PhosphoSite, SIGNOR; PMID 26119734]
- Phosphorylation at Ser333 by PLK1 [PhosphoSite, SIGNOR; PMID 26119734]
- Phosphorylation at Ser345 by PLK1 [PhosphoSite, SIGNOR; PMID 26119734]
- Phosphorylation at Thr360 by [this gene product] [KEA, PhosphoSite; PMID 18083840]
- Phosphorylation at Ser362 by [this gene product] [PhosphoSite, SIGNOR; PMID 26119734]; PLK1 [PhosphoSite, SIGNOR; PMID 26119734]
- Phosphorylation at Ser363 by [this gene product] [KEA, PhosphoSite, SIGNOR; PMID 18083840, 26119734]; PLK1 [PhosphoSite, SIGNOR; PMID 26119734]
- Phosphorylation at Thr371 by [this gene product] [PhosphoSite, SIGNOR; PMID 26119734]; PLK1 [PhosphoSite, SIGNOR; PMID 26119734]
- Phosphorylation at Ser436 by [this gene product] [HPRD, KEA, PhosphoSite; PMID 18083840]; CDK2 [PhosphoSite]; BRAF [HPRD, PhosphoSite]
- Phosphorylation at Thr453 by CDK2 [PhosphoSite]
- Phosphorylation at Thr458 by PLK1 [PhosphoSite, SIGNOR; PMID 26119734]
- Phosphorylation at Thr468 by CDK2 [PhosphoSite, REACH, SIGNOR, Sparser, phosphoELM; PMID 19274768, 20861309, 34736484, 17804818]
- Phosphorylation at Thr564 by [this gene product] [PhosphoSite, SIGNOR; PMID 26119734]; PLK1 [PhosphoSite, SIGNOR; PMID 26119734]
- Phosphorylation at Ser582 by [this gene product] [KEA, PhosphoSite, SIGNOR; PMID 18680479]
- Phosphorylation at Thr594 by PLK1 [PhosphoSite, SIGNOR; PMID 26119734]
- Phosphorylation at Thr675 by [this gene product] [KEA, PhosphoSite, RLIMS-P, SIGNOR; PMID 17728254, 18680479, 19120698, 26354417]
- Phosphorylation at Thr676 by [this gene product] [KEA, PhosphoSite, RLIMS-P, SIGNOR, phosphoELM; PMID 18680479, 18545697, 19120698, 21533207, 22187426, 24256217, 25265012, 26354417, 18083840]; PLK1 [PhosphoSite]
- Phosphorylation at Ser677 by [this gene product] [PhosphoSite, RLIMS-P, SIGNOR; PMID 19120698]
- Phosphorylation at Thr686 by [this gene product] [KEA, PhosphoSite, RLIMS-P, SIGNOR, phosphoELM; PMID 18680479, 19120698, 21533207, 27631493]
- Phosphorylation at Ser742 by [this gene product] [KEA, PhosphoSite, SIGNOR; PMID 18680479]
- Phosphorylation at Thr795 by [this gene product] [KEA, PhosphoSite; PMID 18680479]
- Phosphorylation at Thr805 by [this gene product] [KEA, PhosphoSite; PMID 18680479]
- Phosphorylation at Thr806 by [this gene product] [KEA, PhosphoSite, SIGNOR; PMID 18680479]
- Phosphorylation at Tyr811 by [this gene product] [KEA, PhosphoSite; PMID 18680479]
- Phosphorylation at Ser821 by [this gene product] [HPRD, KEA, PhosphoSite, RLIMS-P, phosphoELM; PMID 18545697, 18680479, 27633003]; MAPK3 [HPRD, PhosphoSite, phosphoELM]; MAPK1 [HPRD, PhosphoSite, phosphoELM]
- Phosphorylation at Ser824 by [this gene product] [HPRD, KEA, PhosphoSite, phosphoELM; PMID 18680479]
- Phosphorylation at Ser845 by [this gene product] [KEA, PhosphoSite; PMID 18680479]
- Phosphorylation at Ser847 by [this gene product] [KEA, PhosphoSite; PMID 18680479]
- Phosphorylation at Thr849 by [this gene product] [KEA, PhosphoSite, REACH; PMID 18680479, 34736484]

Intercellular roles and location: intracellular, receptor

Target: TTK
Identifier: P33981
Protein name: Dual specificity protein kinase TTK